  D1_Gq Pathway  
Publication: Molecular mechanisms underlying striatal synaptic plasticity: relevance to chronic alcohol consumption and seeking. | Blackwell KT, Salinas AG, Tewatia P, English B, Hellgren Kotaleski J, Lovinger DM | The European journal of neuroscience , 3/ 2019 , Volume 49 , Issue 6 , pages: 768-783 , PubMed ID: 29602186 | 1 The Krasnow Institute for Advanced Study, George Mason University, Fairfax, VA, USA. 2 Department of Bioengineering, George Mason University, Fairfax, VA, USA. 3 National Institute on Alcohol Abuse and Alcoholism, Bethesda, MD, USA. 4 Science for Life Laboratory, School of Electrical Engineering and Computer Science, KTH Royal Institute of Technology, Stockholm, Sweden. | The striatum, the input structure of the basal ganglia, is a major site of learning and memory for goal-directed actions and habit formation. Spiny projection neurons of the striatum integrate cortical, thalamic, and nigral inputs to learn associations, with cortico-striatal synaptic plasticity as a learning mechanism. Signaling molecules implicated in synaptic plasticity are altered in alcohol withdrawal, which may contribute to overly strong learning and increased alcohol seeking and consumption. To understand how interactions among signaling molecules produce synaptic plasticity, we implemented a mechanistic model of signaling pathways activated by dopamine D1 receptors, acetylcholine receptors, and glutamate. We use our novel, computationally efficient simulator, NeuroRD, to simulate stochastic interactions both within and between dendritic spines. Dopamine release during theta burst and 20-Hz stimulation was extrapolated from fast-scan cyclic voltammetry data collected in mouse striatal slices. Our results show that the combined activity of several key plasticity molecules correctly predicts the occurrence of either LTP, LTD, or no plasticity for numerous experimental protocols. To investigate spatial interactions, we stimulate two spines, either adjacent or separated on a 20-μm dendritic segment. Our results show that molecules underlying LTP exhibit spatial specificity, whereas 2-arachidonoylglycerol exhibits a spatially diffuse elevation. We also implement changes in NMDA receptors, adenylyl cyclase, and G protein signaling that have been measured following chronic alcohol treatment. Simulations under these conditions suggest that the molecular changes can predict changes in synaptic plasticity, thereby accounting for some aspects of alcohol use disorder.

Format: SBML (L2V4)

Annotations: hasProperty; null; Mathematical Modelling Ontology MAMO_0000047

This describes Blackwell2019 - mechanistic model of signaling pathways activated by dopamine D1 receptors, acetylcholine receptors, and glutamate (BioModels MODEL2006170003).